kcnj2a (ZFIN:ZDB-GENE-120319-1)
Organism: Danio rerio
Type: Gene Ontology causal activity model

Annotated activities:
- kcnj2a has inward rectifier potassium channel activity [PMID 25991088]